A mathematical model

Component membrane
  values: V = -74.032 millivolt, R = 8314 millijoule per mole kelvin, T = 306.15 kelvin, F = 96487 coulomb per mole, Cm = 0.05 nanoF, stim_offset = 0.1 second, stim_period = 0.5 second, stim_duration = 0.001 second, stim_amplitude = -310 picoA
  past = floor(time / stim_period) * stim_period
  i_Stim = {stim_amplitude if time - past >= stim_offset and time - past <= stim_offset + stim_duration; otherwise 0}
  I = i_Na + i_Ca_L + i_t + i_Kur + i_K1 + i_Kr + i_Ks + i_B_Na + i_B_Ca + i_NaK + i_CaP + i_NaCa + i_KACh + i_Stim
  d(V)/dtime = (-I) / Cm
  Q_tot = 0.05 * V
Component sodium_current
  values: P_Na = 0.0018 nanolitre per second, ScaleFactorGna = 1
  i_Na = ScaleFactorGna * P_Na * m * m * m * (0.9 * h1 + 0.1 * h2) * Na_c * V * F * F / (R * T) * (exp((V - E_Na) * F / (R * T)) - 1) / (exp(V * F / (R * T)) - 1)
  E_Na = R * T / F * ln(Na_c / Na_i)
Component sodium_current_m_gate
  values: m = 0.003289
  d(m)/dtime = (m_infinity - m) / tau_m
  m_factor = (V + 25.57) / 28.8
  m_infinity = 1 / (1 + exp((V + 27.12) / (-8.21)))
  tau_m = 4.2e-05 * exp((-m_factor) * m_factor) + 2.4e-05
Component sodium_current_h1_gate
  values: h1 = 0.877202
  d(h1)/dtime = (h_infinity - h1) / tau_h1
  h_infinity = 1 / (1 + exp((V + 63.6) / 5.3))
  h_factor = 1 / (1 + exp((V + 35.1) / 3.2))
  tau_h1 = 0.03 * h_factor + 0.0003
Component sodium_current_h2_gate
  values: h2 = 0.873881
  d(h2)/dtime = (h_infinity - h2) / tau_h2
  tau_h2 = 0.12 * h_factor + 0.003
Component L_type_Ca_channel
  values: g_Ca_L = 6.75 nanoS, ScaleFactorGCaL = 1, E_Ca_app = 60 millivolt, k_Ca = 0.025 millimolar
  i_Ca_L = ScaleFactorGCaL * g_Ca_L * d_L * (f_Ca * f_L1 + (1 - f_Ca) * f_L2) * (V - E_Ca_app)
  f_Ca = Ca_d / (Ca_d + k_Ca)
Component L_type_Ca_channel_d_L_gate
  values: d_L = 1.4e-05
  d(d_L)/dtime = (d_L_infinity - d_L) / tau_d_L
  d_L_infinity = 1 / (1 + exp((V + 9) / (-5.8)))
  d_L_factor = (V + 35) / 30
  tau_d_L = 0.0027 * exp((-d_L_factor) * d_L_factor) + 0.002
Component L_type_Ca_channel_f_L1_gate
  values: f_L1 = 0.998597
  d(f_L1)/dtime = (f_L_infinity - f_L1) / tau_f_L1
  f_L_infinity = 1 / (1 + exp((V + 27.4) / 7.1))
  f_L_factor = V + 40
  tau_f_L1 = 0.161 * exp((-f_L_factor) * f_L_factor / 14.4 / 14.4) + 0.01
Component L_type_Ca_channel_f_L2_gate
  values: f_L2 = 0.998586
  d(f_L2)/dtime = (f_L_infinity - f_L2) / tau_f_L2
  tau_f_L2 = 1.3323 * exp((-f_L_factor) * f_L_factor / 14.2 / 14.2) + 0.0626
Component Ca_independent_transient_outward_K_current
  values: g_t = 8.25 nanoS, ScaleFactorIto = 1
  i_t = ScaleFactorIto * g_t * r * s * (V - E_K)
  E_K = R * T / F * ln(K_c / K_i)
Component Ca_independent_transient_outward_K_current_r_gate
  values: r = 0.001089
  d(r)/dtime = (r_infinity - r) / tau_r
  r_infinity = 1 / (1 + exp((V - 1) / (-11)))
  tau_r = 0.0035 * exp((-V) * V / 30 / 30) + 0.0015
Component Ca_independent_transient_outward_K_current_s_gate
  values: s = 0.948597
  d(s)/dtime = (s_infinity - s) / tau_s
  s_infinity = 1 / (1 + exp((V + 40.5) / 11.5))
  s_factor = (V + 52.45) / 15.8827
  tau_s = 0.025635 * exp((-s_factor) * s_factor) + 0.01414
Component ultra_rapid_K_current
  values: g_kur = 2.25 nanoS, ScaleFactorGKur = 1
  i_Kur = ScaleFactorGKur * g_kur * a_ur * i_ur * (V - E_K)
Component ultra_rapid_K_current_aur_gate
  values: a_ur = 0.000367
  d(a_ur)/dtime = (a_ur_infinity - a_ur) / tau_a_ur
  a_ur_infinity = 1 / (1 + exp((-(V + 6)) / 8.6))
  tau_a_ur = 0.009 / (1 + exp((V + 5) / 12)) + 0.0005
Component ultra_rapid_K_current_iur_gate
  values: i_ur = 0.96729
  d(i_ur)/dtime = (i_ur_infinity - i_ur) / tau_i_ur
  i_ur_infinity = 1 / (1 + exp((V + 7.5) / 10))
  tau_i_ur = 0.59 / (1 + exp((V + 60) / 10)) + 3.05
Component inward_rectifier
  values: g_K1 = 3.1 nanoS, ScaleFactorGK1 = 1
  i_K1 = ScaleFactorGK1 * g_K1 * (K_c / 1)^0.4457 * (V - E_K) / (1 + exp(1.5 * (V - E_K + 3.6) * F / (R * T)))
Component delayed_rectifier_K_currents
  values: g_Ks = 1 nanoS, ScaleFactorGks = 1, g_Kr = 0.5 nanoS, ScaleFactorGkr = 1
  factorAZD = (1 - 1 / (1 + exp((-(AZD - 0.6)) / 0.12))) / 0.9933
  i_Ks = ScaleFactorGks * g_Ks * n * (V - E_K)
  i_Kr = ScaleFactorGkr * g_Kr * factorAZD * pa * pip * (V - E_K)
Component delayed_rectifier_K_currents_n_gate
  values: n = 0.004374
  d(n)/dtime = (n_infinity - n) / tau_n
  n_infinity = 1 / (1 + exp((V - 19.9) / (-12.7)))
  n_factor = (V - 20) / 20
  tau_n = 0.7 + 0.4 * exp((-n_factor) * n_factor)
Component delayed_rectifier_K_currents_pa_gate
  values: pa = 5.3e-05, AZD = 0
  d(pa)/dtime = (p_a_infinity - pa) / tau_pa
  p_a_infinity = 1 / (1 + exp((V + 15 + 10 * AZD) / (-6)))
  pa_factor = (V + 20.1376) / 22.1996
  tau_pa = 0.03118 + 0.21718 * exp((-pa_factor) * pa_factor)
Component delayed_rectifier_K_currents_pi_gate
  pip = 1 / (1 + exp((V + 55) / 24))
Component background_currents
  values: g_B_Na = 0.060599 nanoS, g_B_Ca = 0.078681 nanoS
  i_B_Na = g_B_Na * (V - E_Na)
  i_B_Ca = g_B_Ca * (V - E_Ca)
  E_Ca = R * T / (2 * F) * ln(Ca_c / Ca_i)
Component sodium_potassium_pump
  values: K_NaK_K = 1 millimolar, i_NaK_max = 68.55 picoA, ScaleFactorGNaK = 1, pow_K_NaK_Na_15 = 36.4829 millimolar15
  pow_Na_i_15 = Na_i^1.5
  i_NaK = ScaleFactorGNaK * i_NaK_max * K_c / (K_c + K_NaK_K) * pow_Na_i_15 / (pow_Na_i_15 + pow_K_NaK_Na_15) * (V + 150) / (V + 200)
Component sarcolemmal_calcium_pump_current
  values: i_CaP_max = 4 picoA, k_CaP = 0.0002 millimolar
  i_CaP = i_CaP_max * Ca_i / (Ca_i + k_CaP)
Component Na_Ca_ion_exchanger_current
  values: ScaleFactorGNaCa = 1, K_NaCa = 0.0374842 picoA per millimolar 4, d_NaCa = 0.0003 per millimolar 4, gamma_Na = 0.45
  i_NaCa = ScaleFactorGNaCa * K_NaCa * (Na_i * Na_i * Na_i * Ca_c * exp(F * V * gamma_Na / (R * T)) - Na_c * Na_c * Na_c * Ca_i * exp((gamma_Na - 1) * V * F / (R * T))) / (1 + d_NaCa * (Na_c * Na_c * Na_c * Ca_i + Na_i * Na_i * Na_i * Ca_c))
Component ACh_dependent_K_current
  values: ACh = 1e-24 millimolar
  i_KACh = 10000 / (1 + 9.13652 * 1^0.477811 / ACh^0.477811) * (0.0517 + 0.4516 / (1 + exp((V + 59.53) / 17.18))) * (V - E_K) * Cm
Component intracellular_ion_concentrations
  values: Na_i = 8.51677 millimolar, Ca_i = 6.75e-05 millimolar, K_i = 129.486 millimolar, Ca_d = 7.1e-05 millimolar, phi_Na_en = 0 picoA, Vol_i = 0.005884 nanolitre, Vol_d = 0.00011768 nanolitre, tau_di = 0.01 second
  d(K_i)/dtime = (-(i_t + i_Kur + i_K1 + i_Ks + i_Kr + i_KACh - 2 * i_NaK + i_Stim)) / (Vol_i * F)
  d(Na_i)/dtime = (-(i_Na + i_B_Na + 3 * i_NaCa + 3 * i_NaK + phi_Na_en)) / (Vol_i * F)
  d(Ca_i)/dtime = (-(i_B_Ca + i_CaP + i_up - (i_di + i_rel + 2 * i_NaCa))) / (2 * Vol_i * F) - 1 * J_O
  d(Ca_d)/dtime = (-(i_Ca_L + i_di)) / (2 * Vol_d * F)
  i_di = (Ca_d - Ca_i) * 2 * Vol_d * F / tau_di
Component intracellular_Ca_buffering
  values: O_C = 0.026766, O_TC = 0.012922, O_TMgC = 0.190369, O_TMgMg = 0.714463, O = 1.38222, Mg_i = 2.5 millimolar
  J_O_C = 200000 * Ca_i * (1 - O_C) - 476 * O_C
  J_O_TC = 78400 * Ca_i * (1 - O_TC) - 392 * O_TC
  J_O_TMgC = 200000 * Ca_i * (1 - O_TMgC - O_TMgMg) - 6.6 * O_TMgC
  J_O_TMgMg = 2000 * Mg_i * (1 - O_TMgC - O_TMgMg) - 666 * O_TMgMg
  d(O_C)/dtime = J_O_C
  d(O_TC)/dtime = J_O_TC
  d(O_TMgC)/dtime = J_O_TMgC
  d(O_TMgMg)/dtime = J_O_TMgMg
  J_O = 0.08 * J_O_TC + 0.16 * J_O_TMgC + 0.045 * J_O_C
  d(O)/dtime = J_O
Component cleft_space_ion_concentrations
  values: Na_c = 130.022 millimolar, Ca_c = 1.81577 millimolar, K_c = 5.56022 millimolar, Vol_c = 0.000800224 nanolitre, tau_Na = 14.3 second, tau_K = 10 second, tau_Ca = 24.7 second, Na_b = 130 millimolar, Ca_b = 1.8 millimolar, K_b = 5.4 millimolar
  d(Ca_c)/dtime = (Ca_b - Ca_c) / tau_Ca + (i_Ca_L + i_B_Ca + i_CaP - 2 * i_NaCa) / (2 * Vol_c * F)
  d(K_c)/dtime = (K_b - K_c) / tau_K + (i_t + i_Kur + i_K1 + i_Ks + i_Kr - 2 * i_NaK) / (Vol_c * F)
  d(Na_c)/dtime = (Na_b - Na_c) / tau_Na + (i_Na + i_B_Na + 3 * i_NaCa + 3 * i_NaK + phi_Na_en) / (Vol_c * F)
Component Ca_handling_by_the_SR
  values: I_up_max = 2800 picoA, k_cyca = 0.0003 millimolar, k_srca = 0.5 millimolar, k_xcs = 0.4, alpha_rel = 200000 picoA per millimolar, Ca_rel = 0.632613 millimolar, Ca_up = 0.649195 millimolar, Vol_up = 0.0003969 nanolitre, Vol_rel = 4.41e-05 nanolitre, r_recov = 0.815 per second, O_Calse = 0.431547, F1 = 0.470055, F2 = 0.002814, tau_tr = 0.01 second, k_rel_i = 0.0003 millimolar, k_rel_d = 0.003 millimolar
  r_Ca_d_term = Ca_d / (Ca_d + k_rel_d)
  r_Ca_i_term = Ca_i / (Ca_i + k_rel_i)
  r_Ca_d_factor = r_Ca_d_term * r_Ca_d_term * r_Ca_d_term * r_Ca_d_term
  r_Ca_i_factor = r_Ca_i_term * r_Ca_i_term * r_Ca_i_term * r_Ca_i_term
  r_act = 203.8 * (r_Ca_i_factor + r_Ca_d_factor)
  r_inact = 33.96 + 339.6 * r_Ca_i_factor
  d(F1)/dtime = r_recov * (1 - F1 - F2) - r_act * F1
  d(F2)/dtime = r_act * F1 - r_inact * F2
  i_rel_f2 = F2 / (F2 + 0.25)
  i_rel_factor = i_rel_f2 * i_rel_f2
  i_rel = alpha_rel * i_rel_factor * (Ca_rel - Ca_i)
  i_up = I_up_max * (Ca_i / k_cyca - k_xcs * k_xcs * Ca_up / k_srca) / ((Ca_i + k_cyca) / k_cyca + k_xcs * (Ca_up + k_srca) / k_srca)
  i_tr = (Ca_up - Ca_rel) * 2 * Vol_rel * F / tau_tr
  J_O_Calse = 480 * Ca_rel * (1 - O_Calse) - 400 * O_Calse
  d(O_Calse)/dtime = J_O_Calse
  d(Ca_up)/dtime = (i_up - i_tr) / (2 * Vol_up * F)
  d(Ca_rel)/dtime = (i_tr - i_rel) / (2 * Vol_rel * F) - 31 * J_O_Calse

This is Maleckar2008 (CellML model, repository Chicken-Bones/qutemu).

Publication: PMID 19186188

This CellML model is known to run in PCEnv and COR to recreate the published results. The units have been checked and are consistent.